Pxn (paxillin)
Rattus norvegicus, PhosphoSitePlus regulatory sites

Protein type: Adaptor/scaffold; Cell adhesion; Cytoskeletal; Motility/polarity/chemotaxis
UniProt: Q66H76

Modified sites with a known effect (5):
- Y31 phosphorylation: FLSEEPPySYPTGNH | function: activity, induced; molecular association, regulation | process: cell motility, altered | protein binding: DOCK1 (induced); CRK (induced) | note: activation of Rac1 | PMID 15308668
- S83 phosphorylation: YAHQQPPsPSPIYSS | domain Paxillin | process: cell adhesion, altered | PMID 14970194
- Y118 phosphorylation: AGEEEHVySFPNKQK | domain Paxillin | function: activity, induced; molecular association, regulation; intracellular localization | process: cell motility, altered | protein binding: DOCK1 (induced); CRK (induced) | note: activation of Rac1; colocalized in glucose induced filipodia extensions, leading to insulin secretion | PMID 15308668; 21357465
- S126 phosphorylation: SFPNKQKsAEPSPTV | domain Paxillin | function: intracellular localization | note: necessary for formation of NGF-induced neurite extensions | PMID 16537926
- S130 phosphorylation: KQKSAEPsPTVMSSS | domain Paxillin | function: intracellular localization | note: necessary for formation of NGF-induced neurite extensions | PMID 16537926
